MNXR122715: RXN-9223.c

Reaction: CO2 (MNXM13) + 2-all-trans-heptaprenylphenol (MNXM9824) = H(+) (MNXM1) + 4-hydroxy-3-(all-trans-heptaprenyl)benzoate (MNXM8112)
Mass and charge balanced.
Compounds:
- CO2 (MNXM13; chebi:16526), CO2, charge 0, SMILES O=C=O
- 2-all-trans-heptaprenylphenol (MNXM9824; chebi:84509), C41H62O, charge 0, SMILES CC(C)=CCC/C(C)=C/CC/C(C)=C/CC/C(C)=C/CC/C(C)=C/CC/C(C)=C/CC/C(C)=C/CC1=CC=CC=C1O
- H(+) (MNXM1; mnx:PROTON), H, charge 1, SMILES [H+]
- 4-hydroxy-3-(all-trans-heptaprenyl)benzoate (MNXM8112; chebi:84496), C42H61O3, charge -1, SMILES CC(C)=CCC/C(C)=C/CC/C(C)=C/CC/C(C)=C/CC/C(C)=C/CC/C(C)=C/CC/C(C)=C/CC1=CC(C(=O)[O-])=CC=C1O
EC numbers: 4.1.1.-; 4.1.1.98 (4-hydroxy-3-polyprenylbenzoate decarboxylase)

The same reaction in each source database:
- MetaCyc RXN-9223: H+ + 4-hydroxy-3-heptaprenylbenzoate => 2-heptaprenylphenol + CO2
- Rhea 44572: 4-hydroxy-3-(all-trans-heptaprenyl)benzoate + H(+) = 2-all-trans-heptaprenylphenol + CO2
- ModelSEED rxn25457 (RXN-9223.c): H+ + 3-heptaprenyl-4-hydroxybenzoate = CO2 + 2-heptaprenylphenol
